UNC13A (unc-13 homolog A (C. elegans))
Signalling relations curated in SPIKE. Organism: Homo sapiens.

- Interacts with: DNPEP (IP) [PMID 17353931]; EPB41L3 (IP) [PMID 12421765, 16713569]